MNXR130804: reaction in the MetaNetX namespace

Reaction: N-Acylsphingosine (MNXM1105910) + Phosphatidylinositol (MNXM1106972) = Inositol phosphorylceramide (MNXM168004)
Not balanced or not checked.
Compounds:
- N-Acylsphingosine (MNXM1105910; sabiorkM:5018), C19H36NO3*, charge 0, SMILES [*]C(=O)N[C@@H](CO)[C@H](O)/C=C/CCCCCCCCCCCCC
- Phosphatidylinositol (MNXM1106972; sabiorkM:2122), C11H17O13P*2, charge 0, SMILES [*]C(=O)OCC(COP(=O)(O)OC1C(O)C(O)C(O)C(O)C1O)OC([*])=O
- Inositol phosphorylceramide (MNXM168004; sabiorkM:27001)
EC numbers: 2

The same reaction in each source database:
- SABIO-RK 11803: Phosphatidylinositol + N-Acylsphingosine = Inositol phosphorylceramide
